Type: synthetic organic

Targets:
α1A-adrenoceptor [Adra1a] (antagonist; pKi 9.0; rat; PMID 11331292)
α1A-adrenoceptor [ADRA1A] (antagonist; pKi 8.9-9.2; human; PMID 9249248, 7651358, 9490024, 8764344, 11459121, 9190863, 32608144)
α1B-adrenoceptor [ADRA1B] (antagonist; pKi 6.1-7.7; human; PMID 9249248, 7651358, 11459121, 32608144)
α1D-adrenoceptor [ADRA1D] (antagonist; pKi 5.6-8.0; human; PMID 9249248, 7651358, 11459121, 32608144)

Ligand: 5-methylurapidil